EC 2.5.1.141: heme o synthase (part 1 of 2)

Class: Transferases (EC 2.-.-.-) > Transferring alkyl or aryl groups, other than methyl groups (EC 2.5.-.-) > Transferring alkyl or aryl groups, other than methyl groups (EC 2.5.1.-)
Reaction catalysed:
- heme b + (2E,6E)-farnesyl diphosphate + H2O = Fe(II)-heme o + diphosphate
Rhea reactions: heme b + (2E,6E)-farnesyl diphosphate + H2O = Fe(II)-heme o + diphosphate (RHEA:28070)
Comments:
- The enzyme, found in many archaea, bacteria, and eukaryotes, produces heme o, which in many cases is further modified into heme a.
- In organisms that produce heme a, the enzyme forms a complex with heme a synthase.
- In some archaeal species the enzyme transfers a geranylgeranyl group instead of a farnesyl group.
Cofactors recorded on its proteins: Mg(2+) (1), Ca(2+) (1)
Pathways recorded on its proteins:
- Porphyrin-containing compound metabolism; heme O biosynthesis; heme O from protoheme (526)

Swiss-Prot proteins (537 in 499 organisms):
- Acaryochloris marina (strain MBIC 11017): ctaB (B0C0A5)
- Acidiphilium cryptum (strain JF-5): ctaB (A5G0I2)
- Acidothermus cellulolyticus (strain ATCC 43068 / DSM 8971 / 11B): ctaB (A0LTZ0)
- Acidovorax ebreus (strain TPSY) (Diaphorobacter sp. (strain TPSY)): ctaB (B9MF14)
- Acidovorax sp. (strain JS42): ctaB (A1WBL5)
- Acinetobacter baumannii (strain AB0057): cyoE (B7IBC0)
- Acinetobacter baumannii (strain AB307-0294): cyoE (B7H0K1)
- Acinetobacter baumannii (strain ATCC 17978 / DSM 105126 / CIP 53.77 / LMG 1025 / NCDC KC755 / 5377): cyoE (A3M6Q3)
- Acinetobacter baumannii (strain AYE): cyoE (B0V7G8)
- Acinetobacter baumannii (strain SDF): cyoE (B0VM11)
- Acinetobacter baylyi (strain ATCC 33305 / BD413 / ADP1): cyoE (Q6F9R1)
- Aeromonas hydrophila subsp. hydrophila (strain ATCC 7966 / DSM 30187 / BCRC 13018 / CCUG 14551 / JCM 1027 / KCTC 2358 / NCIMB 9240 / NCTC 8049): cyoE (A0KME5)
- Aeromonas salmonicida (strain A449): cyoE (A4SPY8)
- Aeropyrum pernix (strain ATCC 700893 / DSM 11879 / JCM 9820 / NBRC 100138 / K1): ctaB (Q9YAR5)
- Afipia carboxidovorans (strain ATCC 49405 / DSM 1227 / KCTC 32145 / OM5) (Oligotropha carboxidovorans): ctaB (B6JDB7)
- Agrobacterium fabrum (strain C58 / ATCC 33970) (Agrobacterium tumefaciens (strain C58)): ctaB (A9CJX3)
- Albidiferax ferrireducens (strain ATCC BAA-621 / DSM 15236 / T118) (Rhodoferax ferrireducens): ctaB (Q21XT4)
- Alcanivorax borkumensis (strain ATCC 700651 / DSM 11573 / NCIMB 13689 / SK2): cyoE (Q0VN94)
- Aliivibrio salmonicida (strain LFI1238) (Vibrio salmonicida (strain LFI1238)): cyoE (B6EQE1)
- Alkalihalophilus pseudofirmus (strain ATCC BAA-2126 / JCM 17055 / OF4) (Bacillus pseudofirmus): ctaB (Q04444)
- Alkalilimnicola ehrlichii (strain ATCC BAA-1101 / DSM 17681 / MLHE-1): cyoE (Q0ABY1)
- Anaeromyxobacter dehalogenans (strain 2CP-C): ctaB (Q2IPE5)
- Anaeromyxobacter sp. (strain Fw109-5): ctaB (A7H8V9)
- Anaplasma marginale (strain Florida): ctaB (B9KGP6)
- Anaplasma marginale (strain St. Maries): ctaB (Q5P9Y8)
- Anaplasma phagocytophilum (strain HZ): ctaB (Q2GJ17)
- Aquifex aeolicus (strain VF5): ctaB (O66544)
- Arabidopsis thaliana (Mouse-ear cress): COX10 (O64886)
- Archaeoglobus fulgidus (strain ATCC 49558 / DSM 4304 / JCM 9628 / NBRC 100126 / VC-16): ctaB (O28243)
- Aromatoleum aromaticum (strain DSM 19018 / LMG 30748 / EbN1) (Azoarcus sp. (strain EbN1)): ctaB (Q5P2E3)
- Arthrobacter sp. (strain FB24): ctaB (A0JWQ8)
- Aspergillus fumigatus (strain ATCC MYA-4609 / CBS 101355 / FGSC A1100 / Af293) (Neosartorya fumigata): cox10 (Q4WP81)
- Aspergillus nidulans (strain FGSC A4 / ATCC 38163 / CBS 112.46 / NRRL 194 / M139) (Emericella nidulans): cox10 (Q5BCK8)
- Azoarcus olearius: ctaB (A1KAQ4)
- Azorhizobium caulinodans (strain ATCC 43989 / DSM 5975 / JCM 20966 / LMG 6465 / NBRC 14845 / NCIMB 13405 / ORS 571): ctaB (A8IDL3)
- Azotobacter vinelandii (strain DJ / ATCC BAA-1303): cyoE (C1DG34)
- Bacillus anthracis: ctaB (Q81MT8)
- Bacillus anthracis (strain A0248): ctaB (C3P6V2)
- Bacillus anthracis (strain CDC 684 / NRRL 3495): ctaB (C3LI11)
- Bacillus cereus (strain 03BB102): ctaB (C1EPV9)
- Bacillus cereus (strain AH187): ctaB (B7HMC9)
- Bacillus cereus (strain AH820): ctaB (B7JK33)
- Bacillus cereus (strain ATCC 10987 / NRS 248): ctaB (Q732C2)
- Bacillus cereus (strain ATCC 14579 / DSM 31 / CCUG 7414 / JCM 2152 / NBRC 15305 / NCIMB 9373 / NCTC 2599 / NRRL B-3711): ctaB (Q819N1)
- Bacillus cereus (strain B4264): ctaB (B7H6T1)
- Bacillus cereus (strain G9842): ctaB (B7IVI2)
- Bacillus cereus (strain Q1): ctaB (B9IW24)
- Bacillus cereus (strain ZK / E33L): ctaB (Q635Y1)
- Bacillus cytotoxicus (strain DSM 22905 / CIP 110041 / 391-98 / NVH 391-98): ctaB1 (A7GNP0), ctaB2 (A7GRX3)
- Bacillus licheniformis (strain ATCC 14580 / DSM 13 / JCM 2505 / CCUG 7422 / NBRC 12200 / NCIMB 9375 / NCTC 10341 / NRRL NRS-1264 / Gibson 46): ctaB (Q65K13)
- Bacillus mycoides (strain KBAB4) (Bacillus weihenstephanensis): ctaB (A9VUA6)
- Bacillus pumilus (strain SAFR-032): ctaB (A8FCU6)
- Bacillus subtilis (strain 168): ctaB1 (O31652), ctaB2 (P24009)
- Bacillus thuringiensis (strain Al Hakam): ctaB (A0RHW3)
- Bacillus thuringiensis subsp. konkukian (strain 97-27): ctaB (Q6HEL9)
- Bacillus velezensis (strain DSM 23117 / BGSC 10A6 / LMG 26770 / FZB42) (Bacillus amyloliquefaciens subsp. plantarum): ctaB1 (A7Z2K2), ctaB2 (A7Z4B1)
- Bartonella bacilliformis (strain ATCC 35685 / KC583 / Herrer 020/F12,63): ctaB (A1URX1)
- Bartonella henselae (strain ATCC 49882 / DSM 28221 / CCUG 30454 / Houston 1) (Rochalimaea henselae): ctaB (Q6G4C6)
- Bartonella quintana (strain Toulouse) (Rochalimaea quintana): ctaB (Q6G0D0)
- Bartonella tribocorum (strain DSM 28219 / CCUG 45778 / CIP 105476 / IBS 506): ctaB (A9IQQ6)
- Baumannia cicadellinicola subsp. Homalodisca coagulata: cyoE (Q1LTJ4)
- Bdellovibrio bacteriovorus (strain ATCC 15356 / DSM 50701 / NCIMB 9529 / HD100): ctaB (Q6MR11)
- Beijerinckia indica subsp. indica (strain ATCC 9039 / DSM 1715 / NCIMB 8712): ctaB (B2IGJ6)
- Blochmanniella floridana: cyoE (Q7VRH6)
- Blochmanniella pennsylvanica (strain BPEN): cyoE (Q493G3)
- Bordetella avium (strain 197N): ctaB (Q2KTX0)
- Bordetella bronchiseptica (strain ATCC BAA-588 / NCTC 13252 / RB50) (Alcaligenes bronchisepticus): ctaB (Q7WE16)
- Bordetella parapertussis (strain 12822 / ATCC BAA-587 / NCTC 13253): ctaB (Q7W316)
- Bordetella pertussis (strain Tohama I / ATCC BAA-589 / NCTC 13251): ctaB (Q7VT22)
- Bordetella petrii (strain ATCC BAA-461 / DSM 12804 / CCUG 43448 / CIP 107267 / Se-1111R): ctaB (A9HWL4)
- Bradyrhizobium diazoefficiens (strain JCM 10833 / BCRC 13528 / IAM 13628 / NBRC 14792 / USDA 110): ctaB (Q9RM98)
- Bradyrhizobium sp. (strain BTAi1 / ATCC BAA-1182): ctaB (A5EA98)
- Bradyrhizobium sp. (strain ORS 278): ctaB (A4Z2D2)
- Brucella anthropi (strain ATCC 49188 / DSM 6882 / CCUG 24695 / JCM 21032 / LMG 3331 / NBRC 15819 / NCTC 12168 / Alc 37) (Ochrobactrum anthropi): ctaB (A6WWG0)
- Brucella canis (strain ATCC 23365 / NCTC 10854 / RM-666): ctaB (A9M8Z3)
- Brucella melitensis biotype 1 (strain ATCC 23456 / CCUG 17765 / NCTC 10094 / 16M): ctaB (P67053)
- Brucella melitensis biotype 2 (strain ATCC 23457): ctaB (C0RHH6)
- Brucella ovis (strain ATCC 25840 / 63/290 / NCTC 10512): ctaB (A5VP40)
- Brucella suis (strain ATCC 23445 / NCTC 10510): ctaB (B0CKF4)
- Brucella suis biovar 1 (strain 1330): ctaB (P67054)
- Buchnera aphidicola subsp. Acyrthosiphon pisum (strain 5A): cyoE (B8D9P5)
- Buchnera aphidicola subsp. Acyrthosiphon pisum (strain APS) (Acyrthosiphon pisum symbiotic bacterium): cyoE (P57540)
- Buchnera aphidicola subsp. Acyrthosiphon pisum (strain Tuc7): cyoE (B8D7Z7)
- Buchnera aphidicola subsp. Baizongia pistaciae (strain Bp): cyoE (Q89AA7)
- Buchnera aphidicola subsp. Cinara cedri (strain Cc): cyoE (Q057F2)
- Buchnera aphidicola subsp. Schizaphis graminum (strain Sg): cyoE (Q8K997)
- Burkholderia ambifaria (strain ATCC BAA-244 / DSM 16087 / CCUG 44356 / LMG 19182 / AMMD) (Burkholderia cepacia (strain AMMD)): ctaB (Q0BBM3)
- Burkholderia ambifaria (strain MC40-6): ctaB (B1YN86)
- Burkholderia cenocepacia (strain ATCC BAA-245 / DSM 16553 / LMG 16656 / NCTC 13227 / J2315 / CF5610) (Burkholderia cepacia (strain J2315)): ctaB (B4EA84)
- Burkholderia cenocepacia (strain HI2424): ctaB (A0KAR0)
- Burkholderia lata (strain ATCC 17760 / DSM 23089 / LMG 22485 / NCIMB 9086 / R18194 / 383): ctaB (Q39CQ5)
- Burkholderia mallei (strain ATCC 23344): ctaB (Q62F61)
- Burkholderia mallei (strain NCTC 10229): ctaB (A2S646)
- Burkholderia mallei (strain NCTC 10247): ctaB (A3MQ44)
- Burkholderia mallei (strain SAVP1): ctaB (A1UZV8)
- Burkholderia orbicola (strain AU 1054): ctaB (Q1BTD0)
- Burkholderia orbicola (strain MC0-3): ctaB (B1JZ41)
- Burkholderia pseudomallei (strain 1106a): ctaB (A3NR29)
- Burkholderia pseudomallei (strain 1710b): ctaB (Q3JWF7)
- Burkholderia pseudomallei (strain 668): ctaB (A3N5D1)
- Burkholderia pseudomallei (strain K96243): ctaB (Q63XS7)
- Burkholderia thailandensis (strain ATCC 700388 / DSM 13276 / CCUG 48851 / CIP 106301 / E264): ctaB (Q2T1F6)
- Burkholderia vietnamiensis (strain G4 / LMG 22486) (Burkholderia cepacia (strain R1808)): ctaB (A4JI25)
- Caldivirga maquilingensis (strain ATCC 700844 / DSM 13496 / JCM 10307 / IC-167): ctaB (A8MC59)
- Caulobacter sp. (strain K31): ctaB (B0T0X6)
- Caulobacter vibrioides (strain ATCC 19089 / CIP 103742 / CB 15) (Caulobacter crescentus): ctaB (Q9A301)
- Cenarchaeum symbiosum (strain A): ctaB1 (A0RUY7), ctaB2 (A0RZ28)
- Cereibacter sphaeroides (Rhodobacter sphaeroides): ctaB (P56938)
- Cereibacter sphaeroides (strain ATCC 17023 / DSM 158 / JCM 6121 / CCUG 31486 / LMG 2827 / NBRC 12203 / NCIMB 8253 / ATH 2.4.1.) (Rhodobacter sphaeroides): ctaB (Q3J5F9)
- Cereibacter sphaeroides (strain ATCC 17025 / ATH 2.4.3) (Rhodobacter sphaeroides): ctaB (A4WQ57)
- Cereibacter sphaeroides (strain ATCC 17029 / ATH 2.4.9) (Rhodobacter sphaeroides): ctaB (A3PGX5)
- Cereibacter sphaeroides (strain KD131 / KCTC 12085) (Rhodobacter sphaeroides): ctaB (B9KLZ5)
- Chelativorans sp. (strain BNC1): ctaB (Q11KD2)
- Chloroflexus aurantiacus (strain ATCC 29366 / DSM 635 / J-10-fl): ctaB (A9WAQ6)
- Christiangramia forsetii (strain DSM 17595 / CGMCC 1.15422 / KT0803) (Gramella forsetii): ctaB (A0LXT1)
- Chromobacterium violaceum (strain ATCC 12472 / DSM 30191 / JCM 1249 / CCUG 213 / NBRC 12614 / NCIMB 9131 / NCTC 9757 / MK): ctaB1 (Q7P0G0), ctaB2 (Q7NQZ3)
- Chromohalobacter israelensis (strain ATCC BAA-138 / DSM 3043 / CIP 106854 / NCIMB 13768 / 1H11) (Chromohalobacter salexigens): cyoE (Q1QYZ3)
- Citrobacter koseri (strain ATCC BAA-895 / CDC 4225-83 / SGSC4696): cyoE (A8AK26)
- Clavibacter michiganensis subsp. michiganensis (strain NCPPB 382): ctaB (A5CRS6)
- Clavibacter sepedonicus (Clavibacter michiganensis subsp. sepedonicus): ctaB (B0REI2)
- Colwellia psychrerythraea (strain 34H / ATCC BAA-681) (Vibrio psychroerythus): cyoE (Q48AB7)
- Corynebacterium diphtheriae (strain ATCC 700971 / NCTC 13129 / Biotype gravis): ctaB (Q6NH44)
- Corynebacterium efficiens (strain DSM 44549 / YS-314 / AJ 12310 / JCM 11189 / NBRC 100395): ctaB (Q8FT77)
- Corynebacterium glutamicum (strain ATCC 13032 / DSM 20300 / JCM 1318 / BCRC 11384 / CCUG 27702 / LMG 3730 / NBRC 12168 / NCIMB 10025 / NRRL B-2784 / 534): ctaB (Q8NQ66)
- Corynebacterium glutamicum (strain R): ctaB (A4QEE9)
- Corynebacterium jeikeium (strain K411): ctaB (Q4JVK2)
- Coxiella burnetii (strain CbuG_Q212) (Coxiella burnetii (strain Q212)): cyoE (B6J085)
- Coxiella burnetii (strain CbuK_Q154) (Coxiella burnetii (strain Q154)): cyoE (B6J736)
- Coxiella burnetii (strain Dugway 5J108-111): cyoE (A9KCC9)
- Coxiella burnetii (strain RSA 331 / Henzerling II): cyoE (A9NCT0)
- Coxiella burnetii (strain RSA 493 / Nine Mile phase I): cyoE (Q83CV6)
- Cronobacter sakazakii (strain ATCC BAA-894) (Enterobacter sakazakii): cyoE (A7MFG8)
- Cupriavidus metallidurans (strain ATCC 43123 / DSM 2839 / NBRC 102507 / CH34) (Ralstonia metallidurans): ctaB (Q1LRS0)
- Cupriavidus necator (strain ATCC 17699 / DSM 428 / KCTC 22496 / NCIMB 10442 / H16 / Stanier 337) (Ralstonia eutropha): ctaB (Q0KER8)
- Cupriavidus pinatubonensis (strain JMP 134 / LMG 1197) (Cupriavidus necator (strain JMP 134)): ctaB (Q476H8)
- Cupriavidus taiwanensis (strain DSM 17343 / BCRC 17206 / CCUG 44338 / CIP 107171 / LMG 19424 / R1) (Ralstonia taiwanensis (strain LMG 19424)): ctaB (B2AGR8)
- Cutibacterium acnes (strain DSM 16379 / KPA171202) (Propionibacterium acnes): ctaB (Q6A7G0)
- Cyanothece sp. (strain PCC 7425 / ATCC 29141): ctaB (B8HMH3)
- Cytophaga hutchinsonii (strain ATCC 33406 / DSM 1761 / CIP 103989 / NBRC 15051 / NCIMB 9469 / D465): ctaB (Q11SZ7)
- Dechloromonas aromatica (strain RCB): ctaB (Q47G19)
- Deinococcus geothermalis (strain DSM 11300 / CIP 105573 / AG-3a): ctaB (Q1J1C3)
- Deinococcus radiodurans (strain ATCC 13939 / DSM 20539 / JCM 16871 / CCUG 27074 / LMG 4051 / NBRC 15346 / NCIMB 9279 / VKM B-1422 / R1): ctaB (Q9RR78)
- Desulforudis audaxviator (strain MP104C): ctaB (B1I6G5)
- Dinoroseobacter shibae (strain DSM 16493 / NCIMB 14021 / DFL 12): ctaB (A8LHT6)
- Ectopseudomonas mendocina (strain ymp) (Pseudomonas mendocina): cyoE (A4XNK8)
- Edwardsiella ictaluri (strain 93-146): cyoE (C5BFX0)
- Ehrlichia canis (strain Jake): ctaB (Q3YR13)
- Ehrlichia chaffeensis (strain ATCC CRL-10679 / Arkansas): ctaB (Q2GFJ2)
- Ehrlichia ruminantium (strain Gardel): ctaB (Q5FGC3)
- Ehrlichia ruminantium (strain Welgevonden): ctaB (Q5HAA6)
- Ehrlichia sennetsu (strain ATCC VR-367 / Miyayama) (Neorickettsia sennetsu): ctaB (Q2GDE4)
- Enterobacter sp. (strain 638): cyoE (A4W799)
- Erwinia tasmaniensis (strain DSM 17950 / CFBP 7177 / CIP 109463 / NCPPB 4357 / Et1/99): cyoE (B2VHR9)
- Erythrobacter litoralis (strain HTCC2594): ctaB (Q2NCF2)
- Escherichia coli (strain ATCC 8739 / DSM 1576 / NBRC 3972 / NCIMB 8545 / WDCM 00012 / Crooks): cyoE (B1J021)
- Escherichia coli (strain K12 / DH10B): cyoE (B1XFL6)
- Escherichia coli (strain K12): cyoE (P0AEA5)
- Escherichia coli (strain SMS-3-5 / SECEC): cyoE (B1LJI2)
- Escherichia coli (strain UTI89 / UPEC): cyoE (Q1RFB2)
- Escherichia coli O139:H28 (strain E24377A / ETEC): cyoE (A7ZII5)
- Escherichia coli O157:H7: cyoE (P0AEA7)
- Escherichia coli O1:K1 / APEC: cyoE (A1A897)
- Escherichia coli O6:H1 (strain CFT073 / ATCC 700928 / UPEC): cyoE (P0AEA6)
- Escherichia coli O6:K15:H31 (strain 536 / UPEC): cyoE (Q0TKL4)
- Escherichia coli O9:H4 (strain HS): cyoE (A7ZX84)
- Exiguobacterium artemiae (strain DSM 17290 / CCUG 55495 / CIP 109462 / JCM 13490 / 255-15) (Exiguobacterium sibiricum): ctaB (B1YIW5)
- Flavobacterium johnsoniae (strain ATCC 17061 / DSM 2064 / JCM 8514 / BCRC 14874 / CCUG 350202 / NBRC 14942 / NCIMB 11054 / UW101) (Cytophaga johnsonae): ctaB (A5FJD0)
- Flavobacterium psychrophilum (strain ATCC 49511 / DSM 21280 / CIP 103535 / JIP02/86): ctaB (A6H1E4)
- Francisella tularensis subsp. holarctica (strain FTNF002-00 / FTA): cyoE (A7N9N4)
- Francisella tularensis subsp. holarctica (strain LVS): cyoE (Q2A5L1)
- Francisella tularensis subsp. holarctica (strain OSU18): cyoE (Q0BNW5)
- Francisella tularensis subsp. novicida (strain ATCC 15482 / CCUG 33449 / U112): cyoE (A0Q4E4)
- Francisella tularensis subsp. tularensis (strain FSC 198): cyoE (Q14JF9)
- Francisella tularensis subsp. tularensis (strain SCHU S4 / Schu 4): cyoE (Q5NI07)
- Francisella tularensis subsp. tularensis (strain WY96-3418): cyoE (A4IZX0)
- Frankia alni (strain DSM 45986 / CECT 9034 / ACN14a): ctaB (Q0RH20)
- Frankia casuarinae (strain DSM 45818 / CECT 9043 / HFP020203 / CcI3): ctaB (Q2JCG7)
- Geobacillus kaustophilus (strain HTA426): ctaB (Q5L114)
- Geobacillus sp. (strain WCH70): ctaB (C5D862)
- Geobacillus thermodenitrificans (strain NG80-2): ctaB (A4ILX0)
- Geobacter metallireducens (strain ATCC 53774 / DSM 7210 / GS-15): ctaB (Q39Z26)
- Geobacter sulfurreducens (strain ATCC 51573 / DSM 12127 / PCA): ctaB (Q74GM3)
- Geotalea uraniireducens (strain Rf4) (Geobacter uraniireducens): ctaB (A5GCT1)
- Gibberella zeae (strain ATCC MYA-4620 / CBS 123657 / FGSC 9075 / NRRL 31084 / PH-1) (Wheat head blight fungus) (Fusarium graminearum): COX10 (Q4I5G1)
- Gloeobacter violaceus (strain ATCC 29082 / PCC 7421): ctaB (Q7NIL7)
- Gloeothece citriformis (strain PCC 7424) (Cyanothece sp. (strain PCC 7424)): ctaB (B7KHX2)
- Gluconacetobacter diazotrophicus (strain ATCC 49037 / DSM 5601 / CCUG 37298 / CIP 103539 / LMG 7603 / PAl5): ctaB (A9HKH7)
- Gluconobacter oxydans (strain 621H) (Gluconobacter suboxydans): ctaB (Q5FPU4)
- Granulibacter bethesdensis (strain ATCC BAA-1260 / CGDNIH1): ctaB (Q0BPU7)
- Hahella chejuensis (strain KCTC 2396): cyoE (Q2SQU8)
- Halalkalibacterium halodurans (strain ATCC BAA-125 / DSM 18197 / FERM 7344 / JCM 9153 / C-125) (Bacillus halodurans): ctaB (Q9K9M9)
- Haloarcula marismortui (strain ATCC 43049 / DSM 3752 / JCM 8966 / VKM B-1809) (Halobacterium marismortui): ctaB (Q5V5S6)
- Halobacterium salinarum (strain ATCC 29341 / DSM 671 / R1): ctaB (B0R3W4)
- Halobacterium salinarum (strain ATCC 700922 / JCM 11081 / NRC-1) (Halobacterium halobium): ctaB (Q9HRJ8)
- Haloquadratum walsbyi (strain DSM 16790 / HBSQ001): ctaB (Q18JU9)
- Herminiimonas arsenicoxydans: ctaB (A4G936)
- Homo sapiens (Human): COX10 (Q12887)
- Hyperthermus butylicus (strain DSM 5456 / JCM 9403 / PLM1-5): ctaB (A2BM25)
- Hyphomonas neptunium (strain ATCC 15444): ctaB (Q0C3D1)
- Idiomarina loihiensis (strain ATCC BAA-735 / DSM 15497 / L2-TR): cyoE (Q5R0Y6)
- Jannaschia sp. (strain CCS1): ctaB (Q28MJ1)
- Janthinobacterium sp. (strain Marseille) (Minibacterium massiliensis): ctaB (A6T2T7)
- Kineococcus radiotolerans (strain ATCC BAA-149 / DSM 14245 / SRS30216): ctaB (A6WC46)
- Klebsiella pneumoniae subsp. pneumoniae (strain ATCC 700721 / MGH 78578): cyoE (A6T5H1)
- Korarchaeum cryptofilum (strain OPF8): ctaB (B1L5A4)
- Koribacter versatilis (strain Ellin345): ctaB (Q1IPI1)
- Legionella pneumophila (strain Corby): cyoE (A5IHI2)
- Legionella pneumophila (strain Lens): cyoE (Q5WZC7)
- Legionella pneumophila (strain Paris): cyoE (Q5X7X6)
- Legionella pneumophila subsp. pneumophila (strain Philadelphia 1 / ATCC 33152 / DSM 7513): cyoE (Q5ZYG0)
- Leifsonia xyli subsp. xyli (strain CTCB07): ctaB (Q6AF34)
- Leptospira biflexa serovar Patoc (strain Patoc 1 / ATCC 23582 / Paris): ctaB (B0SMP1)
- Leptospira biflexa serovar Patoc (strain Patoc 1 / Ames): ctaB (B0SE58)
- Leptospira borgpetersenii serovar Hardjo-bovis (strain JB197): ctaB (Q04PG4)
- Leptospira borgpetersenii serovar Hardjo-bovis (strain L550): ctaB (Q055W1)
- Leptospira interrogans serogroup Icterohaemorrhagiae serovar Lai (strain 56601): ctaB (Q8F9F8)
- Leptospira interrogans serogroup Icterohaemorrhagiae serovar copenhageni (strain Fiocruz L1-130): ctaB (Q72VU2)
- Leptothrix cholodnii (strain ATCC 51168 / LMG 8142 / SP-6) (Leptothrix discophora (strain SP-6)): ctaB (B1Y6Q4)
- Listeria innocua serovar 6a (strain ATCC BAA-680 / CLIP 11262): ctaB (Q929W0)
- Listeria monocytogenes serotype 4a (strain HCC23): ctaB (B8DH72)
- Listeria monocytogenes serotype 4b (strain CLIP80459): ctaB (C1KX10)
- Listeria monocytogenes serotype 4b (strain F2365): ctaB (Q71XV7)
- Listeria monocytogenes serovar 1/2a (strain ATCC BAA-679 / EGD-e): ctaB (Q8Y5K3)
- Listeria welshimeri serovar 6b (strain ATCC 35897 / DSM 20650 / CCUG 15529 / CIP 8149 / NCTC 11857 / SLCC 5334 / V8): ctaB (A0AKG3)
- Lysinibacillus sphaericus (strain C3-41): ctaB1 (B1HPV1), ctaB2 (B1HST2)
- Macrococcoides caseolyticum (strain JCSC5402) (Macrococcus caseolyticus): ctaB (B9EB27)
- Maricaulis maris (strain MCS10) (Caulobacter maris): ctaB (Q0AMG9)
- Marinobacter nauticus (strain ATCC 700491 / DSM 11845 / VT8) (Marinobacter aquaeolei): cyoE (A1TWQ8)
- Marinomonas sp. (strain MWYL1): cyoE (A6VRF6)
- Mesorhizobium japonicum (strain LMG 29417 / CECT 9101 / MAFF 303099) (Mesorhizobium loti (strain MAFF 303099)): ctaB1 (Q98LF1), ctaB2 (Q985X0)
- Metallosphaera sedula (strain ATCC 51363 / DSM 5348 / JCM 9185 / NBRC 15509 / TH2): ctaB (A4YI90)
- Methylibium petroleiphilum (strain ATCC BAA-1232 / LMG 22953 / PM1): ctaB (A2SKN7)
- Methylobacillus flagellatus (strain ATCC 51484 / DSM 6875 / VKM B-1610 / KT): ctaB (Q1H1S8)
- Methylobacterium nodulans (strain LMG 21967 / CNCM I-2342 / ORS 2060): ctaB (B8I9Q3)
- Methylobacterium radiotolerans (strain ATCC 27329 / DSM 1819 / JCM 2831 / NBRC 15690 / NCIMB 10815 / 0-1): ctaB (B1M595)
- Methylobacterium sp. (strain 4-46): ctaB (B0UFS2)
- Methylocella silvestris (strain DSM 15510 / CIP 108128 / LMG 27833 / NCIMB 13906 / BL2): ctaB (B8EPK3)
- Methylococcus capsulatus (strain ATCC 33009 / NCIMB 11132 / Bath): cyoE (Q60CP3)
- Methylorubrum extorquens (strain CM4 / NCIMB 13688) (Methylobacterium extorquens): ctaB (B7KVJ7)
- Methylorubrum populi (strain ATCC BAA-705 / NCIMB 13946 / BJ001) (Methylobacterium populi): ctaB (B1ZKN8)
- Microcystis aeruginosa (strain NIES-843 / IAM M-2473): ctaB (B0JGA8)
- Mus musculus (Mouse): Cox10 (Q8CFY5)
- Mycobacterium avium (strain 104): ctaB (A0QHX0)
- Mycobacterium bovis (strain ATCC BAA-935 / AF2122/97): ctaB (Q7U021)
- Mycobacterium bovis (strain BCG / Pasteur 1173P2): ctaB (A1KIP0)
